TRX/MLL
Organism: Homo sapiens
Source: UniProt family, subfamily

Members (5):
KMT2A, KMT2B, KMT2C, KMT2D, KMT2E